Organism: Stenotrophomonas maltophilia (strain K279a)

Sub-pathway: L-leucine from 3-methyl-2-oxobutanoate
Step 1 of 4: 2-isopropylmalate synthase, gene leuA (Smlt3917), UniProt B2FT78, EC 2.3.3.13
  3-methyl-2-oxobutanoate + acetyl-CoA + H2O = (2S)-2-isopropylmalate + CoA + H(+) [RHEA:21524]
  Cofactors: Mn(2+)
  Location: Cytoplasm
  Evidence for the pathway: by sequence model

Pathway: L-leucine biosynthesis (amino-acid biosynthesis) in Stenotrophomonas maltophilia (strain K279a).
